Pathway figure: NAD+ intermediates: The biology and therapeutic potential of NMN and NR
Paper: NAD+ intermediates: The biology and therapeutic potential of NMN and NR. Jun Yoshino, et al. Cell Metab. ;27(3):513-528. PMC5842119, F1
Possible Homo sapiens genes, matched automatically to the figure's text: NAMPT, NMNAT2, NAPRT, CD38, NMNAT1, SIRT2, SIRT1, NMNAT3, PARP1, PARP2, SIRT7, SIRT6, SIRT3, SIRT4, SIRT5
Possible Mus musculus genes, matched automatically to the figure's text: nr, oh, Nampt, Nmnat2, Naprt, Cd38, Nmnat1, Sirt2, Sirt1, Nmnat3, Parp1, Parp2, Sirt7, Sirt6, Sirt3, Sirt4, Sirt5

Caption: (A) Nicotinamide mononucleotide (NMN) and nicotinamide riboside (NR) are natural compounds that effectively enhance NAD+ biosynthesis and have health benefits. In mammals, NMN is synthesized from nicotinamide by the rate-limiting enzyme, nicotinamide phosphoribosyltransferase (NAMPT). NMN is also synthesized from NR via an NR kinase (NRK)-mediated phosphorylation reaction. NMN is then converted into NAD+ by NMN adenylyltransferases (NMNATs).(B) NAMPT has two distinct forms: intracellular and extracellular NAMPT (iNAMPT and eNAMPT, respectively). iNAMPT is present in the cytoplasm and nucleus. eNAMPT is secreted by multiple cell types, including adipocytes and immune cells. eNAMPT is fully active as an NAD+biosynthetic enzyme capable of catalyzing the generation of NMN, whereas it has also been reported to have a role as an inflammatory cytokine that are independent of catalytic activity. Nicotinic acid phosphoribosyltransferase (NaPRT) catalyzes the first step in the Preiss-Handler pathway, which converts nicotinic acid to NAD+, and de novo synthesis from tryptophan occurs through a complex series of steps ending with conversion of nicotinic acid adenine dinucleotide (NaAD+) to NAD+ by glutamine-dependent NAD+ synthase. NRK1 and NRK2 convert NR to NMN, which can then be acted on by NMNAT1–3. NMNAT1 is exclusively nuclear. NMNAT2 has been reported to localize to the Golgi complex and synaptic vesicles, and is predominantly expressed in neurons. NMNAT3 is the only NAD+biosynthetic enzyme shown to be localized in the mitochondrial matrix, except in erythrocytes where it is expressed in the cytosol. NAD+ is consumed by NAD+-dependent enzymes, such as poly-ADP-ribose polymerases (PARPs), sirtuins, CD38/157, and other NAD+ glycohydrolases, and redox reaction.
